Pantoprazole Action Pathway
Source: PathBank, through Pathway Commons. Organism: Homo sapiens.
Pathway Commons derived these pairs by rule from the database's reactions. Any PMIDs belong to those reactions, and may not test the pair.

Binary relations derived from the pathway's reactions:
- Each of water, carbon dioxide is consumed under control of CA1 [PMID 7574487, 11101628, 11172051, 11676494, 14600151].
- water is used to produce hydron; hydrogencarbonate [PMID 7011879, 7574487, 7672338, 10677517, 10938543, 11101628 and 10 more].
- carbon dioxide is used to produce hydron; hydrogencarbonate [PMID 120192, 234739, 1311094, 1554744, 2111324, 2169869 and 48 more].
- CA1 controls production of hydron; hydrogencarbonate [PMID 7574487, 11101628, 11172051, 11676494, 14600151].
- water reacts with carbon dioxide [PMID 7011879, 7574487, 7672338, 10677517, 10938543, 11101628 and 10 more].
- dihydrogen reacts with pantoprazole.
- CLCNKA controls transport of the chemical chloride [PMID 1315307, 1321750, 1379744, 1664410, 1849271, 2155780 and 47 more].
- CLIC2 controls transport of the chemical chloride.
- Found in complexes with one another: ATP4A, ATP4B [PMID 14681455, 17255364, 19064992].

Genes (5): ATP4A, ATP4B, CA1, CLCNKA, CLIC2
Small molecules (7): carbon dioxide; chloride; dihydrogen; hydrogencarbonate; hydron; pantoprazole; water